Organism: Escherichia coli K-12 MG1655
Source: CoryneRegNet 7

Activated targets (2):
Operon starting at b3421
  - rtcB (b3421), RNA-splicing ligase: experimental (RegulonDB)
  - rtcA (b4475), RNA 3'-terminal phosphate cyclase: experimental (RegulonDB)

Regulon: rtcR regulon
Regulator gene: b3422, DNA-binding transcriptional activator RtcR
